ULBP3 (Homo sapiens): relations recorded in Comparative Toxicogenomics Database

ULBP3 is affected by 17beta-estradiol [PMID 31614463]; Arsenic Trioxide [PMID 18463537]; N(alpha)-methyl-L-tryptophan [PMID 31054353]; Resveratrol [PMID 22406996, 23445485]; aristolochic acid A [PMID 33212167]; benzo[a]pyrene [PMID 27901495, 30157460]; bisphenol A [PMID 31601247]; caffeine [PMID 23445485]; methylisothiazolinone [PMID 31629900]; sunitinib [PMID 31533062].